Organism: Homo sapiens
Source: DIANA-TarBase

Experimentally supported targets (221):
ACADM, ACKR3, ACOT9, ADGRL2, ADSL, ADSS2, AGO2, AGPS, AHI1, AHNAK, AKAP11, ALG11, APAF1, ARPC4, ARRB1, ATP11B, ATP2B1, ATP2B4, ATP5MC3, B2M, BCL2L1, BCOR, BLTP1, BMPR2, BRAF,
BTG3, C6orf62, CAMK2N1, CAMSAP2, CAPRIN1, CAV1, CAVIN2, CBX5, CCDC22, CD109, CD44, CD86, CD9, CDC73, CDH5, CDV3, CEP170, CLPX, CLTC, COLGALT1, COPB1, CORO1C, COTL1, CPB1, CPEB4,
CRYZ, CSDE1, CSF2RB, CTDSP2, CYB561A3, CYFIP1, DCBLD1, DCUN1D5, DDIAS, DDX3X, DPYD, DYRK1A, ECD, EMC2, EML5, EMP1, ERO1A, ETF1, FBXO45, FDFT1, FH, FOS, GFPT1, GOLGA3, HAS2,
HBP1, HIF1A, HIF1AN, HNRNPA2B1, HNRNPF, HNRNPH3, HNRNPK, HNRNPU, HOXB3, HS2ST1, HSD17B4, HSPA5, INF2, IQGAP1, KDM4B, KDSR, KLF6, KLHDC1, KLHL11, LARS1, LCLAT1, LMNB1, LRRC58, LYSMD1, MACF1,
MAP3K5, MAT2A, MATCAP2, MBNL1, MBNL2, MCCC2, MCUR1, MED13L, MEX3C, MFN2, MRFAP1, MSI2, MTCH1, MTX2, MYC, N4BP1, NAT1, NCOA4, NIBAN2, NOTCH2, NSD1, NSMCE3, NUCKS1, NUDT16, OAZ1,
OBI1, PAN3, PCBP1, PCNA, PDE7A, PEDS1-UBE2V1, PGRMC2, PHC3, PHF20, PICALM, PLEKHA1, PMP22, POGK, POU2F2, PPM1A, PPP4R1, PPP6C, PPP6R3, PRSS23, PSMC3, PURA, PXDN, RAB1A, RAD21, RAP1A,
RARG, RBBP6, RBFOX2, RBPJ, RCOR1, RGS4, RLF, RNF38, RPL15, RPL30, RPN1, RPS4X, SCD, SCFD1, SCYL2, SEC14L1, SERBP1, SERF1A, SET, SFPQ, SKP1, SLC16A7, SLC20A1, SLC25A18, SMAD3,
SNRPE, SOCS3, SSR1, STAG1, SUB1, SZRD1, TAF15, TAMALIN, TBC1D4, TBK1, TDP2, TENT4A, TEX261, TGFBR3, THUMPD1, TJP1, TMED7, TP53BP2, TRIP12, TXNDC12, UBLCP1, UBR4, UBR5, USP10, USP54,
VAMP3, VDAC1, VEGFC, VIM, WASHC4, WDR35, WNT5A, YWHAE, YWHAQ, ZBTB18, ZCCHC10, ZFP36, ZNF107, ZNF148, ZNF185, ZNF264, ZNF33A, ZNF431, ZNF714, ZRANB1, ZZZ3

microRNA: hsa-miR-16-2-3p
